polysaccharide-K
Oryctolagus cuniculus, Comparative Toxicogenomics Database, MeSH C010770

Polysaccharide-K results in increased activity of protein:
- GPX1 (PMID 10999442)
